# Arachidonic acid pathway (AApathway9genes)

LIPID MAPS Pathway Editor map (mouse macrophage lipidomics).

GP => AA; enzyme: Pla2g4a/Pla2g4b/Pla2g5/Pla2g6
AA => PGG2; enzyme: Ptgs1/2
PGG2 => PGH2; enzyme: Ptgs1/2
PGH2 => PGF2a
PGH2 => PGE2; enzyme: Ptges
AA => 11-HETE
PGH2 => PGD2; enzyme: Ptgds
PGD2 => PGJ2
PGJ2 => 15-deoxy-PGJ2
PGD2 => 15-deoxy-PGD2
AA => 5-HETE; enzyme: Alox5